Zinc ribbon domain containing 1 (gene ZNRD1, UniProt Q2L6J2, HMDBP09346, locus 6p21.3); also called SubName: Zinc ribbon domain containing, 1, SubName: Zinc ribbon domain containing, 1, isoform CRA_a

Organism: Homo sapiens
Type: enzyme
Location: Cytoplasmic
General function: Involved in nucleic acid binding
Domains: TFIIS_C (PF01096)

Associated metabolites
Cytidine triphosphate; Pyrophosphate; Uridine triphosphate; Adenosine triphosphate; Guanosine triphosphate; Phosphate

Gene Ontology
Function: transcription regulator activity; nucleic acid binding; ion binding; cation binding; metal ion binding; binding; transition metal ion binding; zinc ion binding
Process: regulation of macromolecule metabolic process; biological regulation; regulation of biological process; regulation of metabolic process; regulation of transcription; regulation of gene expression

References
PMID 16702430